Increase, DNA damage leads to Increase, Apoptosis
Key event relationship 1468, AOP-Wiki
Upstream event: Increase, DNA damage
Downstream event: Increase, Apoptosis

Part of:
- Ionizing radiation leads to reduced reproduction in Eisenia fetida via reduced spermatogenesis and cocoon hatchability (AOP 444)